Possible Homo sapiens genes, matched automatically to the figure's text: AKT1, RAC1, RAC2, RAC3, RHOG, RHO, RHOD, RHOA, RHOB, RHOC, ACTA1, ACTA2, ACTB, ACTC1, ACTG1, ACTG2, CFL2, MYH14, MYO6, MYO10, MYO16, MYO19, MYH1, MYH10, MYH11, MYH13, MYH15, MYH16, MYH2, MYH3, MYH4, MYH6, MYH7, MYH7B, MYH8, MYH9, MYO1A, MYO1B, MYO1C, MYO1D, MYO1E, MYO1F, MYO1G, MYO1H, MYO3A, MYO3B, MYO5A, MYO5B, MYO5C, MYO7A, MYO7B, MYO9A, MYO9B, MYO15A, MYO15B, MYO18A, MYO18B, MYL1, MYL3, MYL4, MYL6, MYL6B, MYL10, MYL12A, MYL12B, MYL2, MYL5, MYL7, MYL9, MYL11, TNFSF14, MPRIP, PRKG1, NPPA

Caption: Molecular pathway by which miR-21 regulates HVSMC contraction. ANP and SNAP via cGMP/cGK signaling reduce the expression of miR-21, which has a feedback loop inhibitory effect on cGK-1. miR-21 targets (CFL-2, M-RIP, and cGK-1) and their effects on HVSMC contraction/relaxation are depicted. NO, nitric oxide.
Paper: Implication of microRNAs in atrial natriuretic peptide and nitric oxide signaling in vascular smooth muscle cells. Kumar U. Kotlo, et al. Am J Physiol Cell Physiol. 2011 Oct;301(4):C929-C937. PMC3191566, F6
Pathway figure: Molecular pathway by which miR-21 regulates HVSMC contraction
